Pathway: Glycolysis / Gluconeogenesis - Homo sapiens (human)
KEGG pathway hsa00010
Organism: Homo sapiens (human) (Eukaryotes > Animals > Mammals > Primates)
Class: Metabolism > Carbohydrate metabolism

Glycolysis is the process of converting glucose into pyruvate and generating small amounts of ATP (energy) and NADH (reducing power). It is a central pathway that produces important precursor metabolites: six-carbon compounds of glucose-6P and fructose-6P and three-carbon compounds of glycerone-P, glyceraldehyde-3P, glycerate-3P, phosphoenolpyruvate, and pyruvate. Acetyl-CoA, another important precursor metabolite, is produced by oxidative decarboxylation of pyruvate. When the enzyme genes of this pathway are examined in completely sequenced genomes, the reaction steps of three-carbon compounds from glycerone-P to pyruvate form a conserved core module, which is found in almost all organisms and which sometimes contains operon structures in bacterial genomes. Gluconeogenesis is a synthesis pathway of glucose from noncarbohydrate precursors. It is essentially a reversal of glycolysis with minor variations of alternative paths.

Glycolysis (Embden-Meyerhof pathway), glucose => pyruvate (module M00001, complete in this genome):
1. alpha-D-Glucose => alpha-D-Glucose 6-phosphate. ATP + alpha-D-Glucose <=> ADP + alpha-D-Glucose 6-phosphate (R01786, EC 2.7.1.1, 2.7.1.2). Catalysed by hexokinase: HK1 (3098), HK2 (3099), HK3 (3101), HKDC1 (80201); glucokinase: GCK (2645). Alternatively: alpha-D-Glucose + ADP <=> alpha-D-Glucose 6-phosphate + AMP (R09085, EC 2.7.1.147). Catalysed by ADP-dependent glucokinase: ADPGK (83440).
2. alpha-D-Glucose 6-phosphate <=> D-Fructose 6-phosphate (R13199, EC 5.3.1.9). Catalysed by glucose-6-phosphate isomerase: GPI (2821).
3. D-Fructose 6-phosphate => D-Fructose 1,6-bisphosphate. ATP + D-Fructose 6-phosphate <=> ADP + D-Fructose 1,6-bisphosphate (R00756, EC 2.7.1.11). Catalysed by 6-phosphofructokinase 1: PFKL (5211), PFKM (5213), PFKP (5214).
4. D-Fructose 1,6-bisphosphate <=> Glycerone phosphate + D-Glyceraldehyde 3-phosphate (R01068, EC 4.1.2.13). Catalysed by fructose-bisphosphate aldolase, class I: ALDOA (226), ALDOB (229), ALDOC (230).
5. Glycerone phosphate <=> D-Glyceraldehyde 3-phosphate. D-Glyceraldehyde 3-phosphate <=> Glycerone phosphate (R01015, EC 5.3.1.1). Catalysed by triosephosphate isomerase (TIM): TPI1 (7167).
6. D-Glyceraldehyde 3-phosphate <=> 3-Phospho-D-glyceroyl phosphate. D-Glyceraldehyde 3-phosphate + Orthophosphate + NAD+ <=> 3-Phospho-D-glyceroyl phosphate + NADH + H+ (R01061, EC 1.2.1.12). Catalysed by glyceraldehyde 3-phosphate dehydrogenase (phosphorylating): GAPDH (2597); glyceraldehyde-3-phosphate dehydrogenase (phosphorylating), spermatogenic: GAPDHS (26330).
7. 3-Phospho-D-glyceroyl phosphate <=> 3-Phospho-D-glycerate. ATP + 3-Phospho-D-glycerate <=> ADP + 3-Phospho-D-glyceroyl phosphate (R01512, EC 2.7.2.3). Catalysed by phosphoglycerate kinase: PGK1 (5230), PGK2 (5232).
8. 3-Phospho-D-glycerate <=> 2-Phospho-D-glycerate. 2-Phospho-D-glycerate <=> 3-Phospho-D-glycerate (R01518, EC 5.4.2.11). Catalysed by 2,3-bisphosphoglycerate-dependent phosphoglycerate mutase: PGAM4 (441531), PGAM1 (5223), PGAM2 (5224); bisphosphoglycerate/phosphoglycerate mutase: BPGM (669).
9. 2-Phospho-D-glycerate <=> Phosphoenolpyruvate. 2-Phospho-D-glycerate <=> Phosphoenolpyruvate + H2O (R00658, EC 4.2.1.11). Catalysed by enolase 1/2/3: ENO1 (2023), ENO2 (2026), ENO3 (2027); enolase 4: ENO4 (387712).
10. Phosphoenolpyruvate => Pyruvate. ATP + Pyruvate <=> ADP + Phosphoenolpyruvate (R00200, EC 2.7.1.40). Catalysed by pyruvate kinase: PKM (5315); pyruvate kinase isozymes R/L: PKLR (5313).

Gluconeogenesis, oxaloacetate => fructose-6P (module M00003, complete in this genome):
1. Oxaloacetate => Phosphoenolpyruvate. GTP + Oxaloacetate <=> GDP + Phosphoenolpyruvate + CO2 (R00431, EC 4.1.1.32). Catalysed by phosphoenolpyruvate carboxykinase (GTP): PCK1 (5105), PCK2 (5106). Alternatively: ITP + Oxaloacetate <=> IDP + Phosphoenolpyruvate + CO2 (R00726, EC 4.1.1.32). Catalysed by phosphoenolpyruvate carboxykinase (GTP): PCK1, PCK2.
2. Phosphoenolpyruvate <=> 2-Phospho-D-glycerate. Reaction R00658 (ENO1, ENO2, ENO3, ENO4), as in step 9 of module M00001.
3. 2-Phospho-D-glycerate <=> 3-Phospho-D-glycerate. Reaction R01518 (PGAM4, PGAM1, PGAM2, BPGM), as in step 8 of module M00001.
4. 3-Phospho-D-glycerate <=> 3-Phospho-D-glyceroyl phosphate. Reaction R01512 (PGK1, PGK2), as in step 7 of module M00001.
5. 3-Phospho-D-glyceroyl phosphate <=> D-Glyceraldehyde 3-phosphate. Reaction R01061 (GAPDH, GAPDHS), as in step 6 of module M00001.
6. D-Glyceraldehyde 3-phosphate <=> Glycerone phosphate. Reaction R01015 (TPI1), as in step 5 of module M00001.
7. Glycerone phosphate + D-Glyceraldehyde 3-phosphate <=> D-Fructose 1,6-bisphosphate. Reaction R01068 (ALDOA, ALDOB, ALDOC), as in step 4 of module M00001.
8. D-Fructose 1,6-bisphosphate => D-Fructose 6-phosphate. D-Fructose 1,6-bisphosphate + H2O <=> D-Fructose 6-phosphate + Orthophosphate (R00762, EC 3.1.3.11). Catalysed by fructose-1,6-bisphosphatase I: FBP1 (2203), FBP2 (8789).

Pyruvate oxidation, pyruvate => acetyl-CoA (module M00307, complete in this genome):
1. Pyruvate + Thiamin diphosphate => 2-(alpha-Hydroxyethyl)thiamine diphosphate. Pyruvate + Thiamin diphosphate <=> 2-(alpha-Hydroxyethyl)thiamine diphosphate + CO2 (R00014, EC 1.2.4.1). Catalysed by pyruvate dehydrogenase E1 component subunit alpha: PDHA1 (5160), PDHA2 (5161); pyruvate dehydrogenase E1 component subunit beta: PDHB (5162).
2. 2-(alpha-Hydroxyethyl)thiamine diphosphate + Enzyme N6-(lipoyl)lysine <=> [Dihydrolipoyllysine-residue acetyltransferase] S-acetyldihydrolipoyllysine + Thiamin diphosphate (R03270, EC 1.2.4.1). Catalysed by pyruvate dehydrogenase E1 component subunit alpha: PDHA1, PDHA2; pyruvate dehydrogenase E1 component subunit beta: PDHB.
3. [Dihydrolipoyllysine-residue acetyltransferase] S-acetyldihydrolipoyllysine <=> Acetyl-CoA + Enzyme N6-(dihydrolipoyl)lysine. Acetyl-CoA + Enzyme N6-(dihydrolipoyl)lysine <=> CoA + [Dihydrolipoyllysine-residue acetyltransferase] S-acetyldihydrolipoyllysine (R02569, EC 2.3.1.12). Catalysed by pyruvate dehydrogenase E2 component (dihydrolipoyllysine-residue acetyltransferase): DLAT (1737).
- Alternative to steps 1-3: Pyruvate => Acetyl-CoA. Pyruvate + CoA + NAD+ <=> Acetyl-CoA + CO2 + NADH + H+ (R00209, EC 1.2.1.104). Catalysed by pyruvate dehydrogenase E1 component subunit alpha: PDHA1, PDHA2; pyruvate dehydrogenase E1 component subunit beta: PDHB; dihydrolipoyl dehydrogenase: DLD (1738); pyruvate dehydrogenase E2 component (dihydrolipoyllysine-residue acetyltransferase): DLAT.
4. Enzyme N6-(dihydrolipoyl)lysine <=> Enzyme N6-(lipoyl)lysine. Enzyme N6-(dihydrolipoyl)lysine + NAD+ <=> Enzyme N6-(lipoyl)lysine + NADH + H+ (R07618, EC 1.8.1.4). Catalysed by dihydrolipoyl dehydrogenase: DLD.

Further reactions:
- alpha-D-Glucose <=> beta-D-Glucose (R01602, EC 5.1.3.3). Catalysed by aldose 1-epimerase: GALM (130589).
- beta-D-Glucose => beta-D-Glucose 6-phosphate. ATP + beta-D-Glucose <=> ADP + beta-D-Glucose 6-phosphate (R01600, EC 2.7.1.1, 2.7.1.2). Catalysed by hexokinase: HK1, HK2, HK3, HKDC1; glucokinase: GCK.
- beta-D-Glucose <=> beta-D-Glucose 6-phosphate. beta-D-Glucose + ADP <=> beta-D-Glucose 6-phosphate + AMP (R09086, EC 2.7.1.147). Catalysed by ADP-dependent glucokinase: ADPGK.
- alpha-D-Glucose 6-phosphate => alpha-D-Glucose. alpha-D-Glucose 6-phosphate + H2O <=> alpha-D-Glucose + Orthophosphate (R01788, EC 3.1.3.9). Catalysed by glucose-6-phosphatase: G6PC1 (2538), G6PC2 (57818), G6PC3 (92579).
- alpha-D-Glucose 6-phosphate <=> beta-D-Glucose 6-phosphate (R02739, EC 5.3.1.9). Catalysed by glucose-6-phosphate isomerase: GPI.
- alpha-D-Glucose 6-phosphate <=> beta-D-Fructose 6-phosphate (R02740, EC 5.3.1.9). Catalysed by glucose-6-phosphate isomerase: GPI.
- 3-Phospho-D-glyceroyl phosphate <=> 2,3-Bisphospho-D-glycerate (R01662, EC 5.4.2.4). Catalysed by bisphosphoglycerate/phosphoglycerate mutase: BPGM.
- 2,3-Bisphospho-D-glycerate <=> 3-Phospho-D-glycerate. 2,3-Bisphospho-D-glycerate + Protein histidine <=> 3-Phospho-D-glycerate + Protein N(tau)-phospho-L-histidine (R01516, EC 5.4.2.11). Catalysed by bisphosphoglycerate/phosphoglycerate mutase: BPGM.
- 2,3-Bisphospho-D-glycerate => 2-Phospho-D-glycerate. 2,3-Bisphospho-D-glycerate + H2O <=> 2-Phospho-D-glycerate + Orthophosphate (R09532, EC 3.1.3.80). Catalysed by multiple inositol-polyphosphate phosphatase / 2,3-bisphosphoglycerate 3-phosphatase: MINPP1 (9562).
- Acetate => Acetyl-CoA. ATP + Acetate + CoA <=> AMP + Diphosphate + Acetyl-CoA (R00235, EC 6.2.1.1). Catalysed by acetyl-CoA synthetase: ACSS2 (55902), ACSS1 (84532).
- Acetaldehyde <=> Acetate. Acetaldehyde + NAD+ + H2O <=> Acetate + NADH + H+ (R00710, EC 1.2.1.3). Catalysed by aldehyde dehydrogenase (NAD+): ALDH2 (217), ALDH1B1 (219), ALDH3A2 (224); aldehyde dehydrogenase family 9 member A1: ALDH9A1 (223); aldehyde dehydrogenase family 7 member A1: ALDH7A1 (501).
- Acetaldehyde <=> Acetate. Acetaldehyde + NADP+ + H2O <=> Acetate + NADPH + H+ (R00711, EC 1.2.1.5). Catalysed by aldehyde dehydrogenase (NAD(P)+): ALDH3A1 (218), ALDH3B1 (221), ALDH3B2 (222).
- (S)-Lactate <=> Pyruvate. (S)-Lactate + NAD+ <=> Pyruvate + NADH + H+ (R00703, EC 1.1.1.27). Catalysed by L-lactate dehydrogenase: LDHAL6A (160287), LDHA (3939), LDHB (3945), LDHC (3948), LDHAL6B (92483).
- Ethanol <=> Acetaldehyde. Ethanol + NADP+ <=> Acetaldehyde + NADPH + H+ (R00746, EC 1.1.1.2). Catalysed by alcohol dehydrogenase (NADP+): AKR1A1 (10327).
- Ethanol <=> Acetaldehyde. Ethanol + NAD+ <=> Acetaldehyde + NADH + H+ (R00754, EC 1.1.1.1). Catalysed by S-(hydroxymethyl)glutathione dehydrogenase / alcohol dehydrogenase: ADH5 (128); alcohol dehydrogenase 1/7: ADH1A (124), ADH1B (125), ADH1C (126), ADH7 (131); alcohol dehydrogenase 6: ADH6 (130); alcohol dehydrogenase 4: ADH4 (127).
- D-Glucose 1-phosphate <=> alpha-D-Glucose 6-phosphate (R00959, EC 5.4.2.2). Catalysed by phosphoglucomutase: PGM1 (5236); phosphoglucomutase / phosphopentomutase: PGM2 (55276).

Compounds on the reference map, across all species:
Pyruvate; Acetyl-CoA; D-Glucose; Acetate; Oxaloacetate; Thiamin diphosphate; Phosphoenolpyruvate; Acetaldehyde; D-Fructose 6-phosphate; D-Glucose 1-phosphate; Glycerone phosphate; D-Glyceraldehyde 3-phosphate; (S)-Lactate; 3-Phospho-D-glycerate; beta-D-Glucose; 3-Phospho-D-glyceroyl phosphate; alpha-D-Glucose; D-Fructose 1,6-bisphosphate; Ethanol; 2-Phospho-D-glycerate; alpha-D-Glucose 6-phosphate; 2,3-Bisphospho-D-glycerate; beta-D-Glucose 6-phosphate; Salicin; 2-(alpha-Hydroxyethyl)thiamine diphosphate; Arbutin; Arbutin 6-phosphate; Salicin 6-phosphate; Enzyme N6-(lipoyl)lysine; Enzyme N6-(dihydrolipoyl)lysine; [Dihydrolipoyllysine-residue acetyltransferase] S-acetyldihydrolipoyllysine

Modules complete in this genome:
- Glycolysis, core module involving three-carbon compounds (M00002)
- Gluconeogenesis, oxaloacetate => fructose-6P (M00003)
- Glycolysis (Embden-Meyerhof pathway), glucose => pyruvate (M00001)
- Pyruvate oxidation, pyruvate => acetyl-CoA (M00307)

Network elements:
- Glycolysis (N00731): Glc-6P -- GPI >> PFK >> ALDO >> GAPDH >> PGK1/2 >> (PGAM,BPGM) >> ENO1/2/3/4 >> (PKLR,PKM) >> (LDH,LDHAL6) -> Lactate

Drugs:
- Cyanamide (JP18); Disulfiram (JP18/USP/INN); Lonidamine (INN); Piragliatin (USAN); Dorzagliatin (USAN); Mitapivat sulfate (USAN); Cadisegliatin (USAN); Etavopivat (USAN/INN); Tebapivat (USAN/INN)

Related pathways:
- Citrate cycle (TCA cycle); Pentose phosphate pathway; Starch and sucrose metabolism; Pyruvate metabolism; Propanoate metabolism

References:
- Nishizuka Y (ed). [Metabolic Maps] (In Japanese) Tokyo Kagaku Dojin (1980)
- Nishizuka Y et al. [Cellular Functions and Metabolic Maps] (In Japanese) Tokyo Kagaku Dojin (1997)
- Michal G. Biochemical Pathways Wiley (1999)
